Ornithine cycle in an organism that the file does not name
Subsystem of OptFlux repository model iMA871, a genome-scale metabolic model of an organism that the file does not name. It holds 5 reactions and 5 genes.

reaction | equation | compartment | EC | gene rule | PMID
347: Amino-acid N-acetyltransferase | Acetyl-CoA_C23H38N7O17P3S + L-Glutamate_C5H9NO4 → Coenzyme A_C21H36N7O16P3S + N-Acetyl-L-glutamate_C7H11NO5 | mitochondria | 2.3.1.1 | g194534 | -
348: Acetylglutamate kinase | ATP_C10H16N5O13P3 + N-Acetyl-L-glutamate_C7H11NO5 → ADP_C10H15N5O10P2 + N-Acetyl-L-glutamate 5-phosphate | mitochondria | 2.7.2.8 | g194591 | -
349: N-Acetyl-gamma-glutamyl-phosphate reductase (EC 1.2.1.38) and acetylglutamate kinase (EC 2.7.2.8) | N-Acetyl-L-glutamate 5-phosphate + NADPH_C21H30N7O17P3 → NADP(+)_C21H28N7O17P3 + Orthophosphate_H3O4P + N-Acetyl-L-glutamate 5-semialdehyde_C7H11NO4 | mitochondria | 1.2.1.38 | g211485 | -
350: Acetylornithine aminotransferase | N-Acetyl-L-glutamate 5-semialdehyde_C7H11NO4 + L-Glutamate_C5H9NO4 → N2-Acetyl-L-ornithine_C7H14N2O3 + 2-Oxoglutarate_C5H6O5 | mitochondria | 2.6.1.11 | g35307 | -
351: Glutamate N-acetyltransferase | N2-Acetyl-L-ornithine_C7H14N2O3 + L-Glutamate_C5H9NO4 → L-Ornithine_C5H12N2O2 + N-Acetyl-L-glutamate_C7H11NO5 | mitochondria | 2.3.1.35 | g50689 | -

Genes: g35307, g50689, g194591, g211485, g194534